Causal activity model. Organism: Homo sapiens.

1. chromatin-protein adaptor activity, enabled by NBN [direct assay: PMID 24534091]
   input: Mre11 complex [PMID 24534091]
   occurs in: site of double-strand break [PMID 24534091]
   part of: protein localization to site of double-strand break [PMID 24534091]
   directly positively regulates (+) step 3 (Mre11 complex protein serine/threonine kinase activator activity) [direct assay: PMID 24534091]
2. SUMO ligase activity, enabled by PIAS1 [direct assay: PMID 36050397]
   input: MRE11 [PMID 36050397]
   part of: DNA damage response [PMID 36050397]
   indirectly positively regulates (+) step 3 (Mre11 complex protein serine/threonine kinase activator activity) [direct assay: PMID 36050397]
3. protein serine/threonine kinase activator activity, enabled by Mre11 complex [direct assay: PMID 15064416, PMID 15790808]
   input: ATM [PMID 15064416, PMID 15790808]
   occurs in: site of double-strand break [PMID 26240375]
   part of: DNA double-strand break processing [PMID 15064416, PMID 15790808]
   directly positively regulates (+) step 6 (ATM protein serine/threonine kinase activity) [direct assay: PMID 15064416, PMID 15790808]; step 5 (ATM protein serine/threonine kinase activity) [direct assay: PMID 15064416, PMID 15790808]; step 4 (ATM protein serine/threonine kinase activity) [direct assay: PMID 15064416, PMID 15790808]
4. protein serine/threonine kinase activity, enabled by ATM [direct assay: PMID 21757780]
   input: RAD50 [PMID 21757780]
   occurs in: site of double-strand break [PMID 26240375]
   part of: double-strand break repair via homologous recombination [PMID 10802669]
5. protein serine/threonine kinase activity, enabled by ATM [direct assay: PMID 26240375]
   input: MRE11 [PMID 26240375]
   occurs in: site of double-strand break [PMID 26240375]
   part of: DNA double-strand break processing [PMID 26240375]
6. protein serine/threonine kinase activity, enabled by ATM [direct assay: PMID 10766245, PMID 10802669]
   input: NBN [PMID 10766245, PMID 10802669]
   occurs in: site of double-strand break [PMID 26240375]
   part of: DNA double-strand break processing [PMID 10802669]

Gene products: ATM, MRE11, NBN, PIAS1, RAD50

Model: Sumoylation of MRE11 by PIAS1 promotes retention of the MRN complex (MRE11-RAD50-NBN) to DNA damage sites (Human).